# Ganglioside GT1b (d18:1(4E))

SwissLipids class SLM:000389693.
Abbreviation: GT1b(d18:1(4E))
Synonyms: alpha-N-acetylneuraminosyl-(2->3)-beta-D-galactosyl-(1->3)-N-acetyl-beta-D-galactosaminyl-(1->4)-[alpha-N-acetylneuraminosyl-(2->8)-alpha-N-acetylneuraminosyl-(2->3)]-beta-D-galactosyl-(1->4)-beta-D-glucosyl-(1<->1')-ceramide | alpha-N-acetylneuraminosyl-(2->3)-beta-D-galactosyl-(1->3)-N-acetyl-beta-D-galactosaminyl-(1->4)-[alpha-N-acetylneuraminosyl-(2->8)-alpha-N-acetylneuraminosyl-(2->3)]-beta-D-galactosyl-(1->4)-beta-D-glucosyl-(1<->1')-N-acyl-sphing-4-enine | Ganglioside GT1b (d18:1(4E))
Parent class: Ganglioside GT1b
Formula: C78H127N5O47R
SMILES: CCCCCCCCCCCCC\C=C\[C@@H](O)[C@H](CO[C@@H]1O[C@H](CO)[C@@H](O[C@@H]2O[C@H](CO)[C@H](O[C@@H]3O[C@H](CO)[C@H](O)[C@H](O[C@@H]4O[C@H](CO)[C@H](O)[C@H](O[C@@]5(C[C@H](O)[C@@H](NC(C)=O)[C@@H](O5)[C@H](O)[C@H](O)CO)C([O-])=O)[C@H]4O)[C@H]3NC(C)=O)[C@H](O[C@@]3(C[C@H](O)[C@@H](NC(C)=O)[C@@H](O3)[C@H](O)[C@@H](CO)O[C@@]3(C[C@H](O)[C@@H](NC(C)=O)[C@@H](O3)[C@H](O)[C@H](O)CO)C([O-])=O)C([O-])=O)[C@H]2O)[C@H](O)[C@H]1O)NC([*])=O
ChEBI: CHEBI:78452
Lipid structures in the class: 85
PMIDs: 10702226, 11980897, 8375377, 8706663, 8910600, 9199191, 9266697